iAM_Pk459: Inositol phosphate metabolism
Organism: Plasmodium knowlesi strain H
6 reactions and 7 genes.
The model file names no subsystems; reactions are grouped by the subsystem or pathway that their identifiers have in BiGG, VMH, KEGG or MetaCyc, so a group may be only a fragment of its pathway.

1. 1D-myo-inositol-3-phosphate lyase (isomerizing) (MI3PS), EC 5.5.1.4
   D-Glucose 6-phosphate <=> 1D-myo-Inositol 3-phosphate  (cytosol)
   Genes: PKNH_1021800

2. 1D-myo-Inositol 3-phosphate phosphohydrolase (MI3PP), EC 3.1.3.25
   H2O + 1D-myo-Inositol 3-phosphate => Myo-Inositol + Phosphate  (cytosol)
   Genes: PKNH_0116400 or PKNH_0104000

3. ATP:1D-myo-inositol-1,4,5-trisphosphate 6-phosphotransferase (AMITP)
   ATP + 1D myo Inositol 1 4 5 trisphosphate => ADP + H+ + 1D myo Inositol 1 4 5 6 tetrakisphosphate  (cytosol)
   Genes: PKNH_1416800 or PKNH_0807000 or PKNH_1018300

4. D-myo-Inositol-1,4,5-trisphosphate 5-phosphohydrolase (MI145PP)
   H2O + 1D myo Inositol 1 4 5 trisphosphate => 1D-myo-Inositol 1,4-bisphosphate + Phosphate  (cytosol)
   Genes: PKNH_1117600 or PKNH_0116400

5. D-myo-Inositol-1,4-bisphosphate 1-phosphohydrolase (MI14PP), EC 3.1.3.57
   H2O + 1D-myo-Inositol 1,4-bisphosphate => 1D-myo-Inositol 4-phosphate + Phosphate  (cytosol)

6. 1D-myo-Inositol 4-phosphate phosphohydrolase (MI4PP), EC 3.1.3.25
   H2O + 1D-myo-Inositol 4-phosphate => Myo-Inositol + Phosphate  (cytosol)